MNXR155964: DM uchol(c)

Reaction: ursocholate (MNXM10417) [side 1] = ursocholate (MNXM10417) [side 2]
Mass and charge balanced. Transport between compartments.
Compounds:
- ursocholate (MNXM10417; chebi:137880), C24H39O5, charge -1, SMILES C[C@H](CCC(=O)[O-])[C@H]1CC[C@H]2[C@@H]3[C@@H](O)C[C@@H]4C[C@H](O)CC[C@]4(C)[C@H]3C[C@H](O)[C@]12C

The same reaction in each source database:
- BiGG DM_uchol_c (DM uchol(c)): Ursocholic acid; 3alpha,7beta,12alpha-Trihydroxy-5beta-cholan-24-oic acid; 3alpha,7beta,12alpha-Trihydroxy-5beta-cholanic acid; 7beta-Hydroxyisocholic acid; 7-Epicholic acid [model boundary] = Ursocholic acid; 3alpha,7beta,12alpha-Trihydroxy-5beta-cholan-24-oic acid; 3alpha,7beta,12alpha-Trihydroxy-5beta-cholanic acid; 7beta-Hydroxyisocholic acid; 7-Epicholic acid [cytosol]
- BiGG EX_uchol_e (EX uchol(e)): Ursocholic acid; 3alpha,7beta,12alpha-Trihydroxy-5beta-cholan-24-oic acid; 3alpha,7beta,12alpha-Trihydroxy-5beta-cholanic acid; 7beta-Hydroxyisocholic acid; 7-Epicholic acid [model boundary] = Ursocholic acid; 3alpha,7beta,12alpha-Trihydroxy-5beta-cholan-24-oic acid; 3alpha,7beta,12alpha-Trihydroxy-5beta-cholanic acid; 7beta-Hydroxyisocholic acid; 7-Epicholic acid [extracellular]
